Organism: Babesia bovis T2Bo
Source: Library of Apicomplexan Metabolic Pathways (LAMP)

Enzymes:
- Glycerol-3-phosphate O-acyltransferase; EC Number: 2.3.1.15; Gene id: BBOV_IV005200
- Diacylglycerol O-acyltransferase; EC Number: 2.3.1.20; Gene id: BBOV_IV004970
- 1-Acylglycerol-3-phosphate O-acyltransferase; EC Number: 2.3.1.51; Gene id: BBOV_II006950
- Diacylglycerol kinase; EC Number: 2.7.1.107; Gene id: BBOV_III004760
- Ethanolamine kinase; EC Number: 2.7.1.82; Gene id: BBOV_IV008310
- Ethanolamine kinase; EC Number: 2.7.1.82; Gene id: BBOV_IV008320
- Ethanolamine-phosphate cytidylyltransferase; EC Number: 2.7.7.14; Gene id: BBOV_I004300
- Phosphatidate cytidylyltransferase; EC Number: 2.7.7.41; Gene id: BBOV_II005070
- Cardiolipin synthetase; EC Number: 2.7.8.-; Gene id: BBOV_II002000
- Ethanolaminephosphotransferase; EC Number: 2.7.8.1; Gene id: BBOV_IV011360
- CDP-diacylglycerol-glycerol-3-phosphate 3-phosphatidyltransferase; EC Number: 2.7.8.5; Gene id: BBOV_IV011790
- Phospholipase A2; EC Number: 3.1.1.4; Gene id: BBOV_III000510
- Phospholipase A2; EC Number: 3.1.1.4; Gene id: BBOV_III009800
- Phospholipase A2; EC Number: 3.1.1.4; Gene id: BBOV_III011780
- Phospholipase A2; EC Number: 3.1.1.4; Gene id: BBOV_IV003440
- Lysohospholipase; EC Number: 3.1.1.5; Gene id: BBOV_IV010560
- Phosphatidylglycerophosphatase; EC Number: 3.1.3.27; Gene id: Missing in annotation
- Phospholipase C; EC Number: 3.1.4.3; Gene id: BBOV_IV011070
- Glycerophosphodiester phosphodiesterase; EC Number: 3.1.4.46; Gene id: BBOV_IV010120
- Phosphatidylserine decarboxylase; EC Number: 4.1.1.65; Gene id: Missing in annotation (May be absent)
- Long-chain-fatty-acid-CoA-ligase; EC Number: 6.2.1.3; Gene id: BBOV_III002500
- Long-chain-fatty-acid-CoA-ligase; EC Number: 6.2.1.3; Gene id: BBOV_III010400
- Long-chain-fatty-acid-CoA-ligase; EC Number: 6.2.1.3; Gene id: BBOV_IV000960
- MSF-1; EC Number: none; Gene id: BBOV_I004560
- Acyl-CoA binding protein; EC Number: none; Gene id: BBOV_IV000490

This is the pathway Phosphatidylethanolamine metabolism

Phospholipids are crucial components of the cell membrane bilayers. Most of these phospholipids are composed of a diglyceride (diacylglycerol) moiety, a phosphate group and a simple organic molecule such as choline, serine or ethanolamine. The anionic phosphate group and polar groups such as choline forms the hydrophilic head and the fatty acid chains in diacylglycerol forms the hydrophobic tails in the membrane bilayer. Phosphatidic acids with ethanolamine and serine attached are referred to as phosphatidylethanolamine (cephalin) and phosphatidylserine respectively. Phosphatidylethanolamine is found in all living cells and it is the principal phospholipid in bacteria.
The apicomplexan parasites, Plasmodium falciparum and Toxoplasma gondii can de novo synthesise phospholipids such as phosphatidylcholine, phosphatidylethanolamine and phosphatidylserine from choline, ethanolamine and serine respectively [1, 2]. The analysis of Piroplasma genomes showed that they can also de novo synthesise phosphatidylethanolamine from ethanolamine. The phosphatidylserine synthase enzyme of both type 1 (P. falciparum) and type 2 (T. gondii) is absent in these genomes suggesting the absence of the de novo biosynthesis of phosphatidylserine. The phosphatidylserine decarboxylase enzyme catalysing the conversion of phosphatidylserine to phosphatidylethanolamine is present in the gene models of Theileria species, although it is missing in the genome of Babesia bovis. The enzymes which belong to the catabolism branch of phosphatidylethanolamine metabolism and cardiolipin biosynthesis present in other apicomplexans are also present in Piroplasma. The phosphatidylethanolamine N-methyltransferase enzyme (2.1.1.17, produces monomethyl-phosphatidylethanolamine) present in T. gondii is absent in other apicomplexans including Piroplasma species.

Sources and fates of metabolites:
- substrate Ethanolamine, from Host
- substrate Fatty acid, from Host
- product Cardiolipin, used in Inner mitochondrial membrane
- substrate Glycerol-3P, from Glycolysis, Phosphatidylcholine metabolism
- product Triacylglycerol, used in Recycling of phospholipids, Storage in lipid bodies
